PLD3
Organism: Homo sapiens

Complexes listed under this subunit:
1. PLD3 x2 [PDB; PDB:8q1x, PDB:8q1k, PDB:8s86, PDB:8v5t]